EC 2.7.1.2, glucokinase (SABIO-RK enzyme)
Other names: ATP:D-glucose 6-phosphotransferase; glucokinase (phosphorylating)
Class: Transferases > Transferring phosphorous-containing groups > Phosphotransferases with an alcohol group as acceptor

Reactions measured:
- ATP + alpha-D-Glucose <-> alpha-D-Glucose 6-phosphate + ADP
- ATP + H2O <-> ADP + Phosphate
- ATP + D-Mannose <-> ADP + D-Mannose 6-phosphate
- ATP + D-Glucose <-> ADP + D-Glucose 6-phosphate
- ATP + D-Fructose <-> ADP + D-Fructose 6-phosphate
- ATP + N-Acetyl-D-glucosamine <-> ADP + N-Acetyl-D-glucosamine 6-phosphate
- ATP + beta-D-Glucose <-> ADP + beta-D-Glucose 6-phosphate
- ATP + D-Glucosamine <-> ADP + D-Glucosamine 6-phosphate
- ATP + N-Acetyl-D-mannosamine <-> ADP + N-Acetyl-D-mannosamine 6-phosphate
- ATP + 2-Deoxy-D-glucose <-> ADP + 2-Deoxy-D-glucose 6-phosphate
- ATP + 2-Deoxyglucose <-> ADP + 2-Deoxyglucose 6-phosphate
- ATP + Glucose <-> ADP + Glucose 6-phosphate
- ATP + D-Glucose <-> ADP + Glucose 6-phosphate
- H2O + 2-Deoxy-D-glucose 6-phosphate <-> Phosphate + 2-Deoxy-D-glucose
- UTP + D-Glucose <-> UDP + D-Glucose 6-phosphate
- ATP + D-Glucose <-> ADP + D-Glucose 1-phosphate
- GTP + D-Glucose <-> GDP + D-Glucose 6-phosphate
- dATP + D-Glucose <-> dADP + D-Glucose 6-phosphate
- CTP + D-Glucose <-> CDP + D-Glucose 6-phosphate